Automatic matches of the figure's words to Homo sapiens gene names (unchecked): APC, LCK, ZAP70, PTEN, CD80, HMGB1, FGL1

Caption: Inhibition of T‐cell activation. In T cell activation, CK2 phosphorylates PTEN. PTEN inhibits PI3K, which leads to the dephosphorylation of PIP3 to generate PIP2, making PIP3 less available in the cell. Therefore, T cell activation results in a reduction of PI3K inhibition. PD‐1 inhibits the phosphorylation of PTEN and stimulates PTEN phosphatase activity by inhibiting CK2, thus terminates PI3K/Akt pathway initiation. Therefore, T cell proliferation will decrease. SHP‐2 binds to the cytoplasmic tail of PD‐1 from the site of ITSM. Another signaling pathway that PD‐1 affects is the Ras/MEK/ERK pathway. MEK‐ERK pathway is downstream to Ras, and Ras signaling pathway is important for T cell development, proliferation, and differentiation. Ras includes diacylglycerol (DAG)‐binding domain and a couple of calcium‐binding EF‐hands. PLCγ1 hydrolyzes PIP2, resulting in DAG and IP3 generation. IP3 stimulates release of calcium from intracellular stores. DAG and Ca2+ are necessary for the activation of RasGRP1. Hence, PLCγ1 activation brings about RasGRP1 activation. PD‐1 has the ability of PLCγ1 inhibition, and actually, PD‐1 inhibits TCR linkage to Ras and restricts T cell development, proliferation, and differentiation. Parts of this figure were created using the freely available samples on https://smart.servier.com/; the full figure is an original take from the authors
Paper: Immune Checkpoint Molecules: A Review on Pathways and Immunotherapy Implications. Erfan Rezazadeh‐Gavgani, et al. Immun Inflamm Dis. 2025 Apr;13(4). PMC12004596, F1
Pathway figure: Inhibition of T‐cell activation
